Kinetic measurements of one enzymatic reaction
Vaccinia virus: thymidine kinase (EC 2.7.1.21), OPG101 (P68563). Source: Biophysical characterization of vaccinia virus thymidine kinase substrate utilization (PMID 17335913).
  forward direction; concentration(VVTK) 8e-06 to 5.4e-05 M, enthalpy change -72.85 ± 5.443 J/mol, entropy change 45.64 ± 7.955 J/mol, concentration(Thymidine) 0.001 to 0.01 M, Kd(Thymidine) 2.5e-05 ± 1e-05 M, Gibbs free energy change -27.42 ± 1.424 J/mol, Association constant(Thymidine) 3.94e+04 ± 1.6e+04 M^-1

Reaction: 2 Thymidine + VVTK <-> Enzyme-ligand complex (SABIO-RK)